Hedgehog Signaling: Linking Embryonic Lung Development and Asthmatic Airway Remodeling
Hedgehog Signaling: Linking Embryonic Lung Development and Asthmatic Airway Remodeling. Ling-Hui Zeng, et al. Cells. 2022 Jun;11(11):1774. PMC9179967, F4

Canonical and non-canonical pathway. (A) In the canonical pathway, a ligand, Ptch1 or SMO activation, and transcription factors are involved. (B) In the non-canonical Hh ligand-independent pathway, in which Ptch1 interacts with cyclin B1 and recruits this first form of an apoptotic complex to its C-terminal domain that consists of adaptor protein Dral, the CARD-containing protein Tucan-1, and caspase-9. Caspase-9 activation is followed by caspase-3 activation, which results in apoptosis. (C) In the ligand-dependent non-canonical signaling pathway, the linkage of Ptch1 with cyclin B1 and the proapoptotic complex is disrupted by Hh binding, most likely due to a conformational shift in Ptch1, resulting in enhanced proliferation and survival. Red-highlighted and grey-shaded caspase shapes indicate active and inactive caspases, respectively.

Text mining of the figure suggests these Homo sapiens genes: PTCH1, GLI3, SHH, SMO, CCNB1
Text mining of the figure suggests these Mus musculus genes: Ptch1, Gli3, Shh, Smo, Ccnb1
